iEK1008: Glycolysis/Gluconeogenesis
Organism: Mycobacterium tuberculosis H37Rv
35 reactions and 54 genes.

1. Aspartate-semialdehyde dehydrogenase, EC 1.2.1.11
   L-Aspartate 4-semialdehyde + NADP+ + Phosphate <=> 4-Phospho-L-aspartate + H+ + NADPH  (cytosol)
   Genes: asd [Rv3708c]

2. Aspartate kinase, EC 2.7.2.4
   L-Aspartate + ATP <=> 4-Phospho-L-aspartate + ADP  (cytosol)
   Genes: ask [Rv3709c]

3. Enolase, EC 4.2.1.11
   D-Glycerate 2-phosphate <=> H2O + Phosphoenolpyruvate  (cytosol)
   Genes: eno [Rv1023]

4. Pyruvate kinase, EC 2.7.1.40
   ADP + H+ + Phosphoenolpyruvate => ATP + Pyruvate  (cytosol)
   Genes: pykA [Rv1617]

5. L-lactate dehydrogenase, EC 1.1.1.27
   L-Lactate + NAD+ <=> H+ + NADH + Pyruvate  (cytosol)
   Genes: Rv0694

6. Pyruvate dehydrogenase, EC 1.8.1.4, 1.2.1.51, 1.2.4.1, 2.3.1.12
   CoA + NAD+ + Pyruvate => Acetyl-CoA + CO2 + NADH  (cytosol)
   Genes: aceE [Rv2241] and dlaT [Rv2215] and (lpdC [Rv0462] or Rv0843)

7. Pyruvate dehydrogenase (dihydrolipoamide) reversible, EC 2.3.1.168, 2.3.1.12
   S-Acetyldihydrolipoamide + CoA <=> Acetyl-CoA + Dihydrolipoamide  (cytosol)
   Genes: dlaT [Rv2215] or bkdC [Rv2495c]

8. Pyruvate dehydrogenase (lipoamide), EC 1.2.4.1
   H+ + Lipoamide + Pyruvate => S-Acetyldihydrolipoamide + CO2  (cytosol)
   Genes: aceE [Rv2241] and (lpdC [Rv0462] or Rv0843) and dlaT [Rv2215]

9. Pyruvate decarboxylase, EC 4.1.1.1
   H+ + Pyruvate => Acetaldehyde + CO2  (cytosol)
   Genes: pdc [Rv0853c]

10. Aldehyde dehydrogenase (acetaldehyde, NAD), EC 1.2.1.3, 1.2.1.5
   Acetaldehyde + H2O + NAD+ => Acetate + 2 H+ + NADH  (cytosol)
   Genes: (aldA [Rv0768] and pcd [Rv3293]) or Rv0147 or Rv0458

11. Acetyl-CoA synthetase, EC 6.2.1.1
   Acetate + ATP + CoA => Acetyl-CoA + AMP + Diphosphate  (cytosol)
   Genes: acs [Rv3667]

12. Alcohol dehydrogenase  reverse rxn  acetaldehyde   ethanol, EC 1.1.1.71, 1.1.1.1
   Acetaldehyde + H+ + NADH <=> Ethanol + NAD+  (cytosol)
   Genes: adhC [Rv3045] or adh [Rv1530] or adhB [Rv0761c] or adhE1 [Rv0162c] or adhA [Rv1862] or adhD [Rv3086]

13. Glycerate kinase, EC 2.7.1.31
   ATP + (R)-Glycerate => 3-Phospho-D-glycerate + ADP + H+  (cytosol)
   Genes: Rv2205c

14. Phosphoglycerate dehydrogenase, EC 1.1.1.95
   3-Phospho-D-glycerate + NAD+ => 3-Phosphohydroxypyruvate + H+ + NADH  (cytosol)
   Genes: serA1 [Rv2996c] and serA2 [Rv0728c]

15. Phosphoserine transaminase, EC 2.6.1.52
   3-Phosphohydroxypyruvate + L-Glutamate => 2-Oxoglutarate + O-Phospho-L-serine  (cytosol)
   Genes: serC [Rv0884c]

16. Phosphoserine phosphatase (L-serine), EC 3.1.3.3
   H2O + O-Phospho-L-serine => Phosphate + L-Serine  (cytosol)
   Genes: pstP [Rv0018c] and serB2 [Rv3042c] and serB1 [Rv0505c]

17. Glycine hydroxymethyltransferase, reversible, EC 2.1.2.1
   L-Serine + 5,6,7,8-Tetrahydrofolate => Glycine + H2O + 5,10-Methylenetetrahydrofolate  (cytosol)
   Genes: glyA1 [Rv1093] or glyA2 [Rv0070c]

18. Glycine-cleavage complex, EC 1.4.4.2
   Glycine + H+ + Lipoylprotein => S Aminomethyldihydrolipoylprotein + CO2  (cytosol)
   Genes: gcvB [Rv1832]

19. Glycine cleavage complex, EC 2.1.2.10
   S Aminomethyldihydrolipoylprotein + 5,6,7,8-Tetrahydrofolate => Dihydrolipolprotein + 5,10-Methylenetetrahydrofolate + Ammonium  (cytosol)
   Genes: gcvT [Rv2211c] and gcvH [Rv1826]

20. Phosphoglycerate kinase, EC 2.7.2.3
   3-Phospho-D-glycerate + ATP <=> 3-Phospho-D-glyceroyl phosphate + ADP  (cytosol)
   Genes: pgk [Rv1437]

21. Glyceraldehyde-3-phosphate dehydrogenase, EC 1.2.1.12, 1.2.1.59
   Glyceraldehyde 3-phosphate + NAD+ + Phosphate <=> 3-Phospho-D-glyceroyl phosphate + H+ + NADH  (cytosol)
   Genes: gap [Rv1436]

22. Phosphoglycerate mutase, EC 5.4.2.1, 5.4.2.11, 5.4.2.12
   D-Glycerate 2-phosphate <=> 3-Phospho-D-glycerate  (cytosol)
   Genes: gpm2 [Rv3214] or gpm1 [Rv0489]

23. Homoserine dehydrogenase (NADPH), EC 1.1.1.3
   L-Aspartate 4-semialdehyde + H+ + NADPH => L-Homoserine + NADP+  (cytosol)
   Genes: thrA [Rv1294]

24. Homoserine kinase, EC 2.7.1.39
   ATP + L-Homoserine => ADP + H+ + O-Phospho-L-homoserine  (cytosol)
   Genes: thrB [Rv1296]

25. Threonine synthase, EC 4.2.3.1
   H2O + O-Phospho-L-homoserine => Phosphate + L-Threonine  (cytosol)
   Genes: thrC [Rv1295]

26. L-threonine dehydrogenase, EC 1.1.1.103
   NAD+ + L-Threonine => L-2-Amino-3-oxobutanoate + H+ + NADH  (cytosol)
   Genes: mscR [Rv2259]

27. Phosphoglucomutase, EC 5.4.2.2, 5.4.2.8, 5.4.2.5
   D-Glucose 1-phosphate <=> D-Glucose 6-phosphate  (cytosol)
   Genes: pgmA [Rv3068c] or Rv3400

28. Glucose-6-phosphate isomerase, EC 5.3.1.9
   D-Glucose 6-phosphate <=> D-Fructose 6-phosphate  (cytosol)
   Genes: pgi [Rv0946c]

29. Phosphofructokinase, EC 2.7.1.11
   ATP + D-Fructose 6-phosphate => ADP + D-Fructose 1,6-bisphosphate + H+  (cytosol)
   Genes: pfkB [Rv2029c] and pfkA [Rv3010c]

30. Fructose-bisphosphate aldolase, EC 4.1.2.13
   D-Fructose 1,6-bisphosphate <=> Dihydroxyacetone phosphate + Glyceraldehyde 3-phosphate  (cytosol)
   Genes: fba [Rv0363c]

31. Triose-phosphate isomerase, EC 5.3.1.1
   Dihydroxyacetone phosphate <=> Glyceraldehyde 3-phosphate  (cytosol)
   Genes: tpi [Rv1438]

32. Fructose-bisphosphatase, EC 3.1.3.11
   D-Fructose 1,6-bisphosphate + H2O => D-Fructose 6-phosphate + Phosphate  (cytosol)
   Genes: glpX [Rv1099c] or cysQ [Rv2131c]

33. Glucose-6-phosphate phosphatase, EC 3.1.3.9, 3.1.3.58
   D-Glucose 6-phosphate + H2O <=> D-Glucose + Phosphate  (cytosol)
   Genes: ppgK [Rv2702]

34. Hexokinase (D-glucose:ATP), EC 2.7.1.1, 2.7.1.2
   ATP + D-Glucose => ADP + D-Glucose 6-phosphate + H+  (cytosol)
   Genes: ppgK [Rv2702] or Rv0650

35. D-serine deaminase, EC 4.3.1.18
   D-Serine => Ammonium + Pyruvate  (cytosol)
   Genes: sdaA [Rv0069c]